2-amino-3-hydroxycyclopent-2-enone biosynthesis

Organisms with evidence: Homo sapiens, Cereibacter sphaeroides
Source: MetaCyc
The source copy stores no step order; order and directions below are inferred from shared metabolites.

Identifier: PWY-7536
Pathway class: Secondary Metabolite Biosynthesis
Expected taxonomic range: Actinobacteria
Key reactions: 5-aminolevulinyl-CoA cyclase; 5-aminolevulinyl-CoA synthase

Steps:
1. H+ + glycine + succinyl-CoA => CO2 + coenzyme A + 5-aminolevulinate (EC 2.3.1.37; 5-AMINOLEVULINIC-ACID-SYNTHASE-RXN)
   enzyme: 5-aminolevulinate synthase [Homo sapiens], encoded by ALAS1 (OK/SW-cl.121), ALAS2 (P22557); located in mitochondrion
   enzyme: 5-aminolevulinate synthase, gene not recorded (protein 5-aminolevulinate synthase subunit); cofactors: pyridoxal 5'-phosphate; inhibited by aminomalonate (competitive), heme b (noncompetitive), iodoacetamide, N-ethylmaleimide, diethylpyrocarbonate, diacetyl
   enzyme: 5-aminolevulinate synthase [Cereibacter sphaeroides], encoded by hemT (RHOS4_30750), hemA
   enzyme: 5-aminolevulinate synthase, encoded by ORF34 (Q52V68); cofactors: pyridoxal 5'-phosphate
2. 5-aminolevulinate + coenzyme A + ATP => 5-aminolevulinyl-CoA + AMP + diphosphate (EC 6.2.1.-; RXN-15714)
   enzyme: 5-aminolevulinate-CoA ligase, encoded by ORF35 (Q52V67); cofactors: Mg2+
3. 5-aminolevulinyl-CoA => 2,5-piperidinedione + coenzyme A + H+ (RXN-15715; spontaneous)
4. 5-aminolevulinyl-CoA => 2-amino-3-hydroxycyclopent-2-enone + coenzyme A + H+ (RXN-15716)
   enzyme: 5-aminolevulinyl-CoA cyclase, encoded by ORF34 (Q52V68); cofactors: pyridoxal 5'-phosphate
   follows step 2

Genes (6): ALAS1, hemT, ORF34, ALAS2, hemA, ORF35
